MNXR203854: reaction in the MetaNetX namespace

Reaction: AH2 (MNXM1105763) + terreate (MNXM1119535) = terremutin (MNXM1412878) + A (MNXM35)
Not balanced or not checked.
Compounds:
- AH2 (MNXM1105763; chebi:17499), H4*, charge 0, SMILES [H][*]([H])([H])[H]
- terreate (MNXM1119535; chebi:233617), C7H5O4, charge -1, SMILES CC1=C([O-])C(=O)[C@@H]2O[C@@H]2C1=O
- terremutin (MNXM1412878; chebi:233615), C7H7O4, charge -1, SMILES CC1=C([O-])C(O)[C@@H]2O[C@@H]2C1=O
- A (MNXM35; chebi:13193), H4*, charge 0, SMILES [H][*]([H])([H])[H]

The same reaction in each source database:
- Rhea 84167: terremutin + A = terreate + AH2
